(1R)-Hydroxy-(2R)-glutathionyl-1,2-dihydronaphthalene (cpd10488) in ModelSEED biochemistry

formula C20H24N3O7S, charge -1, mass 450.0; SMILES [NH3+][C@@H](CCC(=O)N[C@@H](CS[C@@H]1C=Cc2ccccc2[C@H]1O)C(=O)NCC(=O)[O-])C(=O)[O-]; InChIKey HBBDHJOSZGOTBV-OIPACUDHSA-M

KEGG C14791

Formed in:
- GSH + (1R,2S)-Naphthalene epoxide <=> (1R)-Hydroxy-(2R)-glutathionyl-1,2-dihydronaphthalene (rxn04809, EC 2.5.1.18)
- (1R)-Hydroxy-(2R)-N-acetyl-L-cysteinyl-1,2-dihydronaphthalene => (1R)-Hydroxy-(2R)-glutathionyl-1,2-dihydronaphthalene (rxn04812)